MNXR204745: reaction in the MetaNetX namespace

Reaction: NADH (MNXM10) + acetyl-CoA (MNXM1104266) + FADH2 (MNXM1105762) + 5-dodecenoylcoa (MNXM1560582) + 7 H(+) (MNXM1) = FAD (MNXM1364149) + (7Z)-tetradec-7-enoyl-CoA (MNXM1554245) + CoA (MNXM727276) + NAD(+) (MNXM8) + H2O (WATER)
Mass and charge balanced.

The same reaction in each source database:
- VMH FAOXC141C121m: Water + Nicotinamide adenine dinucleotide + Coenzyme A + Flavin adenine dinucleotide oxidized + 7-tetradecenoylcoa => h + Nicotinamide adenine dinucleotide - reduced + Acetyl-CoA + Flavin adenine dinucleotide reduced + 5-dodecenoylcoa
